RHEA:47012: [DsrC protein]-disulfide + hydrogen sulfide + H(+) = [DsrC protein]-S-sulfanyl-L-cysteine/L-cysteine

Left side:
- [DsrC protein]-disulfide: GENERIC:11722; reactive part L-cystine residue (CHEBI:50058)
- hydrogen sulfide [hydrosulfide]: CHEBI:29919; formula HS, charge -1; SMILES [SH-]
- H(+) [hydron]: CHEBI:15378; formula H, charge 1; SMILES [H+]
Right side:
- [DsrC protein]-S-sulfanyl-L-cysteine/L-cysteine: GENERIC:11724; reactive part L-cysteine residue (CHEBI:29950); reactive part S-sulfanyl-L-cysteine residue (CHEBI:61963)
Reaction SMILES (left to right): *N[C@@H](CSSC[C@H](N*)C(*)=O)C(*)=O.[H][S-].[H+]>>*N[C@@H](CS)C(*)=O.*N[C@@H](CSS)C(*)=O
Status: approved, chemically balanced.
Comment: RHEA:47012 part of RHEA:47008.

Literature: PMID:18829451, PMID:24662917, PMID:9695921, PMID:7338517
